# N-(sulfonatooxy)prop-2-enimidothioate sulfate-lyase
KEGG reaction R13134

[Equation]
N-(Sulfonatooxy)prop-2-enimidothioate <=> 2-(Thiiran-2-yl)acetonitrile + Sulfate

[Compounds]
Sulfate (C00059, H2SO4)
N-(Sulfonatooxy)prop-2-enimidothioate (C22641)
2-(Thiiran-2-yl)acetonitrile (C22643, C4H5NS)

[Enzymes]
N-(sulfonatooxy)prop-2-enimidothioate sulfolyase (EC 4.8.1.8)

[Orthologs]
N-(sulfonatooxy)alkenimidothioic acid sulfate-lyase (epithionitrile-forming) (ESP, K26381): Arabidopsis ESP
N-(sulfonatooxy)prop-2-enimidothioate sulfolyase (TFP, K26383)

[Cross-references]
RHEA: 69255
